Binding of a C-type lectin’s coiled-coil domain to the Domeless receptor directly activates the JAK/STAT pathway in the shrimp immune response to bacterial infection
Binding of a C-type lectin’s coiled-coil domain to the Domeless receptor directly activates the JAK/STAT pathway in the shrimp immune response to bacterial infection. Jie-Jie Sun, et al. PLoS Pathog. 2017 Sep;13(9):e1006626. PMC5645147, F12

The CTL domain of MjCC-CL recognizes different bacteria, and the CCD of MjCC-CL interacts with the ILR domain of the Dome receptor. The transcription factor STAT is phosphorylated and translocates into the nucleus, inducing the AMP expression. JAK/STAT pathway activation is responsible for the clearance of invading bacterial pathogens by regulating AMP expression.

Automatic matches of the figure's words to Homo sapiens gene names (unchecked): JAK3, STAT5A, JAK1, JAK2, STAT6, STAT4, TYK2, STAT1, STAT3, STAT5B, STAT2
